MNXR199539: reaction in the MetaNetX namespace

Reaction: 3-methyl-2-[(E)-[(3S,4R,5R)-3,4,5,6-tetrahydroxy-2-oxohexylidene]amino]butanoate + H(+) + H2O = L-valine + D-glucosone
Mass and charge balanced.
Compounds:
- 3-methyl-2-[(E)-[(3S,4R,5R)-3,4,5,6-tetrahydroxy-2-oxohexylidene]amino]butanoate (MNXM1559591; metacycM:CPD-25247), C11H18NO7, charge -1, SMILES CC(C)C(/N=C/C(=O)[C@@H](O)[C@H](O)[C@H](O)CO)C(=O)[O-]
- H(+) (MNXM1; mnx:PROTON), H, charge 1, SMILES [H+]
- H2O (WATER; mnx:WATER), H2O, charge 0, SMILES [H]O[H]
- L-valine (MNXM199; chebi:57762), C5H11NO2, charge 0, SMILES CC(C)[C@H]([NH3+])C(=O)[O-]
- D-glucosone (MNXM7244; chebi:52417), C6H10O6, charge 0, SMILES O=CC(=O)[C@@H](O)[C@H](O)[C@H](O)CO

The same reaction in each source database:
- MetaCyc RXN-22789: 3-methyl-2-[(E)-[(3S,4R,5R)-3,4,5,6-tetrahydroxy-2-oxohexylidene]amino]butanoate + H2O + H+ => D-glucosone + L-valine
